Olfr221 (MGI:MGI:3030055)
GO-CAM causal activity model. Organism: Mus musculus.

Annotated activities:
- Or5au1 acts causally upstream of or within sensory perception of smell [sequence alignment: PMID 14611657]
- Or5au1 acts causally upstream of or within G protein-coupled receptor signaling pathway [sequence alignment: PMID 14611657]
- Or5au1 has olfactory receptor activity [sequence alignment: PMID 14611657]
Other statements:
- Or5au1 (located in membrane) [sequence alignment: PMID 14611657]